Pathway figure: Therapeutic Attributes of Endocannabinoid System against Neuro-Inflammatory Autoimmune Disorders
Paper: Therapeutic Attributes of Endocannabinoid System against Neuro-Inflammatory Autoimmune Disorders. Ishtiaq Ahmed, et al. Molecules. 2021 Jun;26(11):3389. PMC8199938, F4
Text mining of the figure suggests these Homo sapiens genes: SPACA9, SPG21, IRF6, CD14, NDUFA2, CNR1, CNR2, TNF, CXCL10, CXCL11, CXCL12, CXCL13, CXCL14, CXCL9, PF4, CXCL1, CXCL2, CXCL3, CXCL5, CXCL6, CXCL8, PPBP, FGFR3

Caption: Anti-inflammatory ECs recommended targets and cell types in inflammatory bowel disease. (a), Inflamed bowel cross-section along with infiltration of the leukocytes (i.e., lymphocytes (Ly), polymorphonuclear leukocytes (PNM), macrophages, and mast cells). (b) In macrophages, the synthesis of the MIP-2 macrophage inflammatory protein-2 and CXCL-8 (chemokines), TNF-α (Tumour necrosis factor α), and anandamide initiated by LPS. Anandamide performs autocrine mediation to inhibit the synthesis of TNF-α and synthesis of the chemokine. The inhibition is carried out using receptors CB1 or CB2 (one of two or both). The activation of both receptors CB1 and CB2 can inhibit the synthesis pathway of TNF-α in mast cells. Consequently, inflammation reduction and leukocyte infiltration processes are affected. Stimulation of CB1 receptor paracrine on extrinsic and intrinsic enteric neurons blocks the release of acetylcholine (ACh) and tachykinin, respectively, that results in the inhibition of gut motility. The use of the FAAH inhibitor prevents the anandamide breakdown. Reprinted from Ref. [] with permission from Springer Nature. License Number: 5066110580718. Abbreviation: CD14 (cluster of differentiation 14); TOLL4 (toll-like receptor 4 (TLR4)); LPS (lipopolysaccharide).
